Comt mouse PMID:28556830
Organism: Mus musculus
Type: Gene Ontology causal activity model
Gene products: Comt

Activities:
1. activity of Comt [mutant phenotype: PMID 28556830]
   is causally upstream of or within cerebellar cortex morphogenesis [mutant phenotype: PMID 28556830]

2. activity of Comt [mutant phenotype: PMID 28556830]
   is causally upstream of or within cognition [mutant phenotype: PMID 28556830]